MNXR174452: autoprothrombin II-A

Reaction: Peptides (MNXM588971) = a factor Va (MNXM8599)
Not balanced or not checked.
Compounds:
- Peptides (MNXM588971; seedM:cpd27839), *, charge 0, SMILES [*]
- a factor Va (MNXM8599; metacycM:Factor-Va), C4H4N2O3*4, charge 0, SMILES [*]N[C@@H]([*])C(=O)N[C@@H]([*])C(=O)O[*]
EC numbers: 3.4.21.69 (activated protein C (thrombin-activated peptidase))

The same reaction in each source database:
- ModelSEED rxn18103 (autoprothrombin II-A; 3.4.21.69-RXN.c; APC; GSAPC; activated blood coagulation factor XIV; activated protein C; blood-coagulation factor XIVa; protein C (activated); protein Ca): Factor-Va = Peptides
